Curated chemical-gene interactions, Comparative Toxicogenomics Database (part 3 of 3)
Organism: Rattus norvegicus

- EUK-134 inhibits the reaction [the compound results in increased glutathione peroxidase activity], in Neutrophils (PMID 25724285)
- Paraquat promotes the reaction [the compound results in increased glutathione peroxidase activity], in Neutrophils (PMID 25724285)
- the compound promotes the reaction [Paraquat results in increased glutathione peroxidase activity], in Neutrophils (PMID 25724285)
- [the compound results in increased abundance of Zinc] inhibits the reaction [Streptozocin results in decreased glutathione peroxidase activity], in Liver (PMID 32864810)
- [the compound results in increased abundance of Zinc] which results in decreased glutathione peroxidase activity, in Liver (PMID 32864810)
- the compound results in increased glutathione peroxidase activity, in Neutrophils (PMID 25724285)
- [the compound results in increased abundance of Zinc] inhibits the reaction [Streptozocin results in decreased glutathione transferase activity], in Liver (PMID 32864810)
- [the compound results in increased abundance of Zinc] which results in decreased glutathione transferase activity, in Liver (PMID 32864810)
- Melatonin promotes the reaction [the compound inhibits the reaction [Aluminum Chloride results in decreased grooming behavior]] (PMID 35526705)
- the compound inhibits the reaction [Aluminum Chloride results in decreased grooming behavior] (PMID 35526705)
- [the compound results in increased abundance of Zinc] inhibits the reaction [[Streptozocin affects hexose metabolic process] which results in increased abundance of Hexosamines], in Liver (PMID 32864810)
- [the compound results in increased abundance of Zinc] inhibits the reaction [[Streptozocin affects hexose metabolic process] which results in increased abundance of Hexoses], in Liver (PMID 32864810)
- Acetylcysteine inhibits the reaction [Paraquat promotes the reaction [the compound results in increased lipid catabolic process]], in Neutrophils (PMID 25724285)
- Acetylcysteine inhibits the reaction [the compound promotes the reaction [Paraquat results in increased lipid catabolic process]], in Neutrophils (PMID 25724285)
- Acetylcysteine inhibits the reaction [the compound results in increased lipid catabolic process], in Neutrophils (PMID 25724285)
- Acetylcysteine promotes the reaction [EUK-134 inhibits the reaction [Paraquat promotes the reaction [the compound results in increased lipid catabolic process]]], in Neutrophils (PMID 25724285)
- Acetylcysteine promotes the reaction [EUK-134 inhibits the reaction [the compound promotes the reaction [Paraquat results in increased lipid catabolic process]]], in Neutrophils (PMID 25724285)
- Acetylcysteine promotes the reaction [EUK-134 inhibits the reaction [the compound results in increased lipid catabolic process]], in Neutrophils (PMID 25724285)
- EUK-134 inhibits the reaction [Paraquat promotes the reaction [the compound results in increased lipid catabolic process]], in Neutrophils (PMID 25724285)
- EUK-134 inhibits the reaction [the compound promotes the reaction [Paraquat results in increased lipid catabolic process]], in Neutrophils (PMID 25724285)
- EUK-134 inhibits the reaction [the compound results in increased lipid catabolic process], in Neutrophils (PMID 25724285)
- EUK-134 promotes the reaction [Acetylcysteine inhibits the reaction [Paraquat promotes the reaction [the compound results in increased lipid catabolic process]]], in Neutrophils (PMID 25724285)
- EUK-134 promotes the reaction [Acetylcysteine inhibits the reaction [the compound promotes the reaction [Paraquat results in increased lipid catabolic process]]], in Neutrophils (PMID 25724285)
- EUK-134 promotes the reaction [Acetylcysteine inhibits the reaction [the compound results in increased lipid catabolic process]], in Neutrophils (PMID 25724285)
- Paraquat promotes the reaction [the compound results in increased lipid catabolic process], in Neutrophils (PMID 25724285)
- the compound promotes the reaction [Paraquat results in increased lipid catabolic process], in Neutrophils (PMID 25724285)
- the compound results in increased lipid catabolic process, in Neutrophils (PMID 25724285)
- Melatonin promotes the reaction [the compound inhibits the reaction [Aluminum Chloride results in increased lipid oxidation]], in Liver (PMID 35526705)
- Melatonin promotes the reaction [the compound inhibits the reaction [Aluminum Chloride results in increased lipid oxidation]], in Kidney (PMID 35526705)
- Melatonin promotes the reaction [the compound inhibits the reaction [Aluminum Chloride results in increased lipid oxidation]], in Brain (PMID 35526705)
- Melatonin promotes the reaction [the compound inhibits the reaction [[Aluminum Chloride results in increased lipid oxidation] which results in increased abundance of Malondialdehyde]], in Liver (PMID 35526705)
- Melatonin promotes the reaction [the compound inhibits the reaction [[Aluminum Chloride results in increased lipid oxidation] which results in increased abundance of Malondialdehyde]], in Kidney (PMID 35526705)
- Melatonin promotes the reaction [the compound inhibits the reaction [[Aluminum Chloride results in increased lipid oxidation] which results in increased abundance of Malondialdehyde]], in Brain (PMID 35526705)
- the compound inhibits the reaction [Aluminum Chloride results in increased lipid oxidation], in Liver (PMID 35526705)
- the compound inhibits the reaction [Aluminum Chloride results in increased lipid oxidation], in Kidney (PMID 35526705)
- the compound inhibits the reaction [Aluminum Chloride results in increased lipid oxidation], in Brain (PMID 35526705)
- the compound inhibits the reaction [[Aluminum Chloride results in increased lipid oxidation] which results in increased abundance of Malondialdehyde], in Liver (PMID 35526705)
- the compound inhibits the reaction [[Aluminum Chloride results in increased lipid oxidation] which results in increased abundance of Malondialdehyde], in Kidney (PMID 35526705)
- the compound inhibits the reaction [[Aluminum Chloride results in increased lipid oxidation] which results in increased abundance of Malondialdehyde], in Brain (PMID 35526705)
- the compound promotes the reaction [Melatonin inhibits the reaction [Aluminum Chloride results in increased lipid oxidation]], in Liver (PMID 35526705)
- the compound promotes the reaction [Melatonin inhibits the reaction [Aluminum Chloride results in increased lipid oxidation]], in Kidney (PMID 35526705)
- the compound promotes the reaction [Melatonin inhibits the reaction [Aluminum Chloride results in increased lipid oxidation]], in Brain (PMID 35526705)
- the compound promotes the reaction [Melatonin inhibits the reaction [[Aluminum Chloride results in increased lipid oxidation] which results in increased abundance of Malondialdehyde]], in Liver (PMID 35526705)
- the compound promotes the reaction [Melatonin inhibits the reaction [[Aluminum Chloride results in increased lipid oxidation] which results in increased abundance of Malondialdehyde]], in Kidney (PMID 35526705)
- the compound promotes the reaction [Melatonin inhibits the reaction [[Aluminum Chloride results in increased lipid oxidation] which results in increased abundance of Malondialdehyde]], in Brain (PMID 35526705)
- [the compound results in increased abundance of Zinc] inhibits the reaction [[Sodium Benzoate results in decreased luteinizing hormone secretion] which results in decreased secretion of LHB protein], in Serum (PMID 39106537)
- the compound inhibits the reaction [Ethanol results in increased membrane lipid catabolic process], in Liver (PMID 16865776)
- [Melatonin co-treated with the compound] inhibits the reaction [Aluminum Chloride results in increased multicellular organism aging], in Body Regions (PMID 35526705)
- [Melatonin co-treated with the compound] inhibits the reaction [[Aluminum Chloride results in increased multicellular organism aging] which results in increased positive regulation of chronic inflammatory response], in Body Regions (PMID 35526705)
- [the compound results in increased abundance of Zinc] inhibits the reaction [[Streptozocin affects N-acetylneuraminate metabolic process] which results in increased abundance of N-Acetylneuraminic Acid], in Liver (PMID 32864810)
- [the compound results in increased abundance of Zinc] inhibits the reaction [[Sodium Benzoate results in increased negative regulation of catalase activity] which results in decreased activity of CAT protein], in Testis (PMID 39106537)
- Melatonin promotes the reaction [the compound inhibits the reaction [Aluminum Chloride results in increased negative regulation of superoxide dismutase activity]], in Liver (PMID 35526705)
- Melatonin promotes the reaction [the compound inhibits the reaction [Aluminum Chloride results in increased negative regulation of superoxide dismutase activity]], in Kidney (PMID 35526705)
- Melatonin promotes the reaction [the compound inhibits the reaction [Aluminum Chloride results in increased negative regulation of superoxide dismutase activity]], in Brain (PMID 35526705)
- the compound inhibits the reaction [Aluminum Chloride results in increased negative regulation of superoxide dismutase activity], in Liver (PMID 35526705)
- the compound inhibits the reaction [Aluminum Chloride results in increased negative regulation of superoxide dismutase activity], in Kidney (PMID 35526705)
- the compound inhibits the reaction [Aluminum Chloride results in increased negative regulation of superoxide dismutase activity], in Brain (PMID 35526705)
- the compound promotes the reaction [Melatonin inhibits the reaction [Aluminum Chloride results in increased negative regulation of superoxide dismutase activity]], in Liver (PMID 35526705)
- the compound promotes the reaction [Melatonin inhibits the reaction [Aluminum Chloride results in increased negative regulation of superoxide dismutase activity]], in Kidney (PMID 35526705)
- the compound promotes the reaction [Melatonin inhibits the reaction [Aluminum Chloride results in increased negative regulation of superoxide dismutase activity]], in Brain (PMID 35526705)
- [the compound results in increased abundance of Zinc] inhibits the reaction [Sodium Benzoate results in increased negative regulation of superoxide dismutase activity], in Testis (PMID 39106537)
- Melatonin promotes the reaction [the compound inhibits the reaction [Aluminum Chloride results in increased neurotransmitter metabolic process]], in Brain (PMID 35526705)
- Melatonin promotes the reaction [the compound inhibits the reaction [[Aluminum Chloride results in increased neurotransmitter metabolic process] which results in decreased abundance of Dopamine]], in Brain (PMID 35526705)
- Melatonin promotes the reaction [the compound inhibits the reaction [[Aluminum Chloride results in increased neurotransmitter metabolic process] which results in decreased abundance of Norepinephrine]], in Brain (PMID 35526705)
- the compound inhibits the reaction [Aluminum Chloride results in increased neurotransmitter metabolic process], in Brain (PMID 35526705)
- the compound inhibits the reaction [[Aluminum Chloride results in increased neurotransmitter metabolic process] which results in decreased abundance of Dopamine], in Brain (PMID 35526705)
- the compound inhibits the reaction [[Aluminum Chloride results in increased neurotransmitter metabolic process] which results in decreased abundance of Norepinephrine], in Brain (PMID 35526705)
- the compound inhibits the reaction [[Aluminum Chloride results in increased neurotransmitter metabolic process] which results in decreased abundance of Serotonin], in Brain (PMID 35526705)
- the compound promotes the reaction [Melatonin inhibits the reaction [Aluminum Chloride results in increased neurotransmitter metabolic process]], in Brain (PMID 35526705)
- the compound promotes the reaction [Melatonin inhibits the reaction [[Aluminum Chloride results in increased neurotransmitter metabolic process] which results in decreased abundance of Dopamine]], in Brain (PMID 35526705)
- the compound promotes the reaction [Melatonin inhibits the reaction [[Aluminum Chloride results in increased neurotransmitter metabolic process] which results in decreased abundance of Norepinephrine]], in Brain (PMID 35526705)
- [the compound results in increased abundance of Zinc] inhibits the reaction [[Sodium Benzoate results in increased prolactin secretion] which results in increased secretion of PRL protein], in Serum (PMID 39106537)
- [the compound results in increased abundance of Zinc] inhibits the reaction [Streptozocin results in increased protein oxidation], in Liver (PMID 32864810)
- [the compound results in increased abundance of Zinc] inhibits the reaction [Streptozocin results in decreased P-type sodium:potassium-exchanging transporter activity], in Liver (PMID 32864810)
- Acetylcysteine inhibits the reaction [Paraquat promotes the reaction [the compound results in increased reactive oxygen species metabolic process]], in Neutrophils (PMID 25724285)
- Acetylcysteine inhibits the reaction [the compound promotes the reaction [Paraquat results in increased reactive oxygen species metabolic process]], in Neutrophils (PMID 25724285)
- Acetylcysteine inhibits the reaction [the compound results in increased reactive oxygen species metabolic process], in Neutrophils (PMID 25724285)
- Acetylcysteine promotes the reaction [EUK-134 inhibits the reaction [Paraquat promotes the reaction [the compound results in increased reactive oxygen species metabolic process]]], in Neutrophils (PMID 25724285)
- Acetylcysteine promotes the reaction [EUK-134 inhibits the reaction [the compound promotes the reaction [Paraquat results in increased reactive oxygen species metabolic process]]], in Neutrophils (PMID 25724285)
- Acetylcysteine promotes the reaction [EUK-134 inhibits the reaction [the compound results in increased reactive oxygen species metabolic process]], in Neutrophils (PMID 25724285)
- EUK-134 inhibits the reaction [Paraquat promotes the reaction [the compound results in increased reactive oxygen species metabolic process]], in Neutrophils (PMID 25724285)
- EUK-134 inhibits the reaction [the compound promotes the reaction [Paraquat results in increased reactive oxygen species metabolic process]], in Neutrophils (PMID 25724285)
- EUK-134 inhibits the reaction [the compound results in increased reactive oxygen species metabolic process], in Neutrophils (PMID 25724285)
- EUK-134 promotes the reaction [Acetylcysteine inhibits the reaction [Paraquat promotes the reaction [the compound results in increased reactive oxygen species metabolic process]]], in Neutrophils (PMID 25724285)
- EUK-134 promotes the reaction [Acetylcysteine inhibits the reaction [the compound promotes the reaction [Paraquat results in increased reactive oxygen species metabolic process]]], in Neutrophils (PMID 25724285)
- EUK-134 promotes the reaction [Acetylcysteine inhibits the reaction [the compound results in increased reactive oxygen species metabolic process]], in Neutrophils (PMID 25724285)
- Paraquat promotes the reaction [the compound results in increased reactive oxygen species metabolic process], in Neutrophils (PMID 25724285)
- the compound promotes the reaction [Paraquat results in increased reactive oxygen species metabolic process], in Neutrophils (PMID 25724285)
- the compound results in increased reactive oxygen species metabolic process, in Neutrophils (PMID 25724285)
- the compound results in increased response to hormone, in Liver (PMID 35526705)
- the compound results in increased response to hormone, in Kidney (PMID 35526705)
- the compound results in increased response to hormone, in Brain (PMID 35526705)
- [the compound results in increased response to hormone] which results in increased susceptibility to Melatonin, in Liver (PMID 35526705)
- [the compound results in increased response to hormone] which results in increased susceptibility to Melatonin, in Kidney (PMID 35526705)
- [the compound results in increased response to hormone] which results in increased susceptibility to Melatonin, in Brain (PMID 35526705)
- [Melatonin results in increased response to inorganic substance] which results in increased susceptibility to the compound, in Liver (PMID 35526705)
- [Melatonin results in increased response to inorganic substance] which results in increased susceptibility to the compound, in Kidney (PMID 35526705)
- [Melatonin results in increased response to inorganic substance] which results in increased susceptibility to the compound, in Brain (PMID 35526705)
- Acetylcysteine promotes the reaction [the compound promotes the reaction [sodium arsenite results in increased response to oxidative stress]], in Liver (PMID 16959597)
- the compound inhibits the reaction [sodium arsenite results in increased response to oxidative stress], in Liver (PMID 16959597)
- the compound promotes the reaction [Acetylcysteine promotes the reaction [sodium arsenite results in increased response to oxidative stress]], in Liver (PMID 16959597)
- [the compound results in increased abundance of Zinc] inhibits the reaction [Sodium Benzoate results in decreased short-term memory] (PMID 36265761)
- [the compound results in increased abundance of Zinc] inhibits the reaction [Sodium Benzoate results in decreased spermatogenesis], in Testis, Spermatozoa (PMID 39106537)
- Acetylcysteine inhibits the reaction [Paraquat promotes the reaction [the compound results in increased superoxide dismutase activity]], in Neutrophils (PMID 25724285)
- Acetylcysteine inhibits the reaction [the compound promotes the reaction [Paraquat results in increased superoxide dismutase activity]], in Neutrophils (PMID 25724285)
- Acetylcysteine inhibits the reaction [the compound results in increased superoxide dismutase activity], in Neutrophils (PMID 25724285)
- Acetylcysteine promotes the reaction [EUK-134 inhibits the reaction [Paraquat promotes the reaction [the compound results in increased superoxide dismutase activity]]], in Neutrophils (PMID 25724285)
- Acetylcysteine promotes the reaction [EUK-134 inhibits the reaction [the compound promotes the reaction [Paraquat results in increased superoxide dismutase activity]]], in Neutrophils (PMID 25724285)
- Acetylcysteine promotes the reaction [EUK-134 inhibits the reaction [the compound results in increased superoxide dismutase activity]], in Neutrophils (PMID 25724285)
- EUK-134 inhibits the reaction [Paraquat promotes the reaction [the compound results in increased superoxide dismutase activity]], in Neutrophils (PMID 25724285)
- EUK-134 inhibits the reaction [the compound promotes the reaction [Paraquat results in increased superoxide dismutase activity]], in Neutrophils (PMID 25724285)
- EUK-134 inhibits the reaction [the compound results in increased superoxide dismutase activity], in Neutrophils (PMID 25724285)
- EUK-134 promotes the reaction [Acetylcysteine inhibits the reaction [Paraquat promotes the reaction [the compound results in increased superoxide dismutase activity]]], in Neutrophils (PMID 25724285)
- EUK-134 promotes the reaction [Acetylcysteine inhibits the reaction [the compound promotes the reaction [Paraquat results in increased superoxide dismutase activity]]], in Neutrophils (PMID 25724285)
- EUK-134 promotes the reaction [Acetylcysteine inhibits the reaction [the compound results in increased superoxide dismutase activity]], in Neutrophils (PMID 25724285)
- Paraquat promotes the reaction [the compound results in increased superoxide dismutase activity], in Neutrophils (PMID 25724285)
- the compound inhibits the reaction [Aluminum Chloride results in increased superoxide dismutase activity], in Liver (PMID 22422511)
- the compound promotes the reaction [Paraquat results in increased superoxide dismutase activity], in Neutrophils (PMID 25724285)
- [the compound results in increased abundance of Zinc] inhibits the reaction [Streptozocin results in decreased superoxide dismutase activity], in Liver (PMID 32864810)
- [the compound results in increased abundance of Zinc] which results in decreased superoxide dismutase activity, in Liver (PMID 32864810)
- the compound results in increased superoxide dismutase activity, in Neutrophils (PMID 25724285)
- [the compound results in increased abundance of Zinc] inhibits the reaction [[Sodium Benzoate results in decreased testosterone secretion] which results in decreased secretion of Testosterone], in Serum (PMID 39106537)
- the compound inhibits the reaction [Aluminum Chloride results in increased urea metabolic process], in Serum (PMID 35526705)
- the compound inhibits the reaction [[Aluminum Chloride results in increased urea metabolic process] which results in increased abundance of Urea], in Serum (PMID 35526705)

Compound: Zinc Sulfate (MeSH D019287)
